A human gene variant entry

[Variations]
- mutations; OmimVar: 600483

[Networks]
- MAPK signaling (nt06526)

[Diseases]
- Hypogonadotropic hypogonadism (H00255)

Name of this variant: FGF8 mutation
KEGG variant 2253v1, Homo sapiens
Type: Loss of function
Gene: FGF8  fibroblast growth factor 8 isoform E precursor

[References]
- Trarbach EB et al. Nonsense mutations in FGF8 gene causing different degrees of human gonadotropin-releasing deficiency. J Clin Endocrinol Metab 95:3491-6 (2010) PMID:20463092
- Miraoui H et al. Role of fibroblast growth factor (FGF) signaling in the neuroendocrine control of human reproduction. Mol Cell Endocrinol 346:37-43 (2011) PMID:21664428
